Possible Drosophila melanogaster genes, matched automatically to the figure's text: dpp, sax, tkv, Mad, Med

Caption: Model illustrating the BMP signaling components found to be necessary for pain sensitization in Drosophila larval nociceptive neurons. Dpp (orthologous to BMP2/4) ligand binds to its primary Type II receptor, Punt (orthologous to the Type II TGFβ receptor). Subsequent activation of Type I receptors Tkv (orthologous to ALK3/6) and Sax (orthologous to ALK1/2) leads to phosphorylation of the SMAD transducer Mad (cofounder of SMAD family), which then binds Med (orthologous to SMAD4).
Paper: Drosophila Nociceptive Sensitization Requires BMP Signaling via the Canonical SMAD Pathway. Taylor L. Follansbee, et al. J Neurosci. 2017 Aug 30;37(35):8524-8533. PMC5577858, F1
Pathway figure: Model illustrating the BMP signaling components found to be necessary for pain sensitization in Drosophila larval nociceptive neurons
